Caption: Synthesis and structure of α-C-GalCer. (a) Overview of the pathway used to synthesize α-C-GalCer. The Ramberg–Backlund link-up was performed and the α-configuration was established. Protecting groups were removed and the C-26 fatty amide was installed. (b) Structural comparison of α-C-GalCer and α-GalCer, showing the main differences between the two molecules. Glycoside CH2 is nonpolar and hydrophobic; it repels hydrogen bond donors. In contrast, glycoside oxygen is polar and the electron pairs can form hydrogen bonds with N–H and O–H donors.
Paper: Superior Protection against Malaria and Melanoma Metastases by a C-glycoside Analogue of the Natural Killer T Cell Ligand α-Galactosylceramide. John Schmieg, et al. J Exp Med. 2003 Dec 1;198(11):1631-1641. PMC2194137, F1
Pathway figure: Synthesis and structure of Alpha-C-GalCer
